Pathway: AMP biosynthesis via de novo pathway
Organism: Plasmodium yoelii yoelii

Class: Purine metabolism

Sub-pathway: AMP from IMP
Step 1 of 2: Adenylosuccinate synthetase, gene PY03301, UniProt Q7RJF9, EC 6.3.4.4
  IMP + L-aspartate + GTP = N(6)-(1,2-dicarboxyethyl)-AMP + GDP + phosphate + 2 H(+) [RHEA:15753]
  Cofactors: Mg(2+)
  Location: Cytoplasm
  Evidence for the pathway: by sequence model
